DHRS7 (Homo sapiens): relations recorded in Comparative Toxicogenomics Database
This database curates links between chemicals and genes. Its gene-to-gene pairs are inferred by rule, often only because both genes are linked to the same chemical, so the cited papers may not show a direct effect.

DHRS7 catalyses a step that follows the step catalysed by CYP17A1 [PMID 14522586, 15555913, 15562394, 15640159, 16030167, 24246760 and 1 more]; GSTA1 [PMID 23650189, 24246760]; GSTA3 [PMID 18426392, 23650189, 24246760]; HSD17B2 [PMID 16054388, 24246760]; HSD3B1 [PMID 16054388, 24246760]; MPO [PMID 24246760, 31248982]; TNF [PMID 16030167, 24246760].
DHRS7 controls consumption of 1,2-naphthoquinone [PMID 24246760]; 1,4-benzoquinone [PMID 24246760]; 4-(N-nitrosomethylamino)-1-(3-pyridyl)butan-1-one [PMID 24246760]; 4-nitrobenzaldehyde [PMID 24246760]; 9,10-phenanthroquinone [PMID 24246760]; androst-4-ene-3,17-dione [PMID 24246760]; benzil [PMID 24246760]; cortisone [PMID 24246760]; estrone [PMID 24246760]; isatin [PMID 24246760]; metyrapone [PMID 24246760]; oxcarbazepine [PMID 24246760].
DHRS7 has its expression controlled by INS [PMID 28628672]; NOG [PMID 27188386].
DHRS7 is affected by 17beta-estradiol [PMID 22217510]; 2,3,7,8-tetrachlorodibenzodioxine [PMID 19933214, 20106945, 21632981, 34747641]; 3-isobutyl-1-methyl-7H-xanthine [PMID 28628672]; 4,4'-sulfonyldiphenol [PMID 28628672]; Arsenic Trioxide [PMID 27829220]; Bisphenol B [PMID 34186270]; CGP 52608 [PMID 28238834]; Lactic Acid [PMID 30851411]; N(alpha)-methyl-L-tryptophan [PMID 31054353]; Vincristine [PMID 23649840]; aflatoxin B1 [PMID 27153756]; amphotericin B [PMID 28534445]; aristolochic acid A [PMID 33212167]; beauvericin [PMID 32407736]; benzo[a]pyrene [PMID 27901495]; bisphenol A [PMID 34186270]; chloropicrin [PMID 26352163]; cisplatin [PMID 27392435]; copper(II) sulfate [PMID 19549813]; coumestrol [PMID 19167446]; cyclosporin A [PMID 25562108]; deguelin [PMID 33512557]; dexamethasone [PMID 28628672]; dicrotophos [PMID 28302478]; dorsomorphin [PMID 27188386].
DHRS7 is affected by doxorubicin [PMID 29803840]; enniatin [PMID 32407736]; indometacin [PMID 28628672]; ivermectin [PMID 32959892]; methylarsonous acid [PMID 24625837]; norethisterone acetate [PMID 22217510]; phenylmercury acetate [PMID 26272509, 27188386]; quercetin [PMID 21632981]; rotenone [PMID 27979718, 33512557]; temozolomide [PMID 31758290]; tunicamycin [PMID 29453283]; valproic acid [PMID 23179753, 24935251, 25979313, 26272509, 27188386, 28001369 and 1 more].
DHRS7 is in a complex with RORA.